Organism: Thermococcus kodakarensis (strain ATCC BAA-918 / JCM 12380 / KOD1) (Pyrococcus kodakaraensis (strain KOD1))

Sub-pathway: UDP from UMP (UMPK route)
Step 1 of 1: Uridylate kinase, gene pyrH (TK0305), UniProt Q5JFZ7, EC 2.7.4.22
  UMP + ATP = UDP + ADP [RHEA:24400]
  Regulation: Inhibited by UTP.
  Location: Cytoplasm
  Function: Catalyzes the reversible phosphorylation of UMP to UDP.
  Evidence for the pathway: by sequence model

Sub-pathway: CTP from UDP
Step 2 of 2: CTP synthase, gene pyrG (TK1193), UniProt Q5JGF1, EC 6.3.4.2
  UTP + L-glutamine + ATP + H2O = CTP + L-glutamate + ADP + phosphate + 2 H(+) [RHEA:26426]
  L-glutamine + H2O = L-glutamate + NH4(+) [RHEA:15889]
  UTP + NH4(+) + ATP = CTP + ADP + phosphate + 2 H(+) [RHEA:16597]
  Regulation: Allosterically activated by GTP, when glutamine is the substrate; GTP has no effect on the reaction when ammonia is the substrate. The allosteric effector GTP functions by stabilizing the protein conformation that binds the tetrahedral intermediate(s) formed during glutamine hydrolysis. Inhibited by the product CTP, via allosteric rather than competitive inhibition.
  Evidence for the pathway: by sequence model

Pathway: CTP biosynthesis via de novo pathway (pyrimidine metabolism) in Thermococcus kodakarensis (strain ATCC BAA-918 / JCM 12380 / KOD1) (Pyrococcus kodakaraensis (strain KOD1)).
